# galactomannan degradation locus of Bacteroides ovatus (PUL0565)

Experimentally studied polysaccharide utilization locus (dbCAN-PUL).
Substrate: galactomannan
Direction: degradation
Organism: Bacteroides ovatus
Genome: NZ_CP012938.1, 3590082-3608913
Loci: Bovatus_02923-Bovatus_02932
Evidence: microarray, qPCR
PMID: 22205877+27872187
CAZyme families: GH130_1,GH26,GH36
Paper: Recognition and degradation of plant cell wall polysaccharides by two human gut symbionts. 22205877, PLoS Biol. 2011 Dec;9(12):e1001221. doi: 10.1371/journal.pbio.1001221. Epub 2011 Dec 20.

Symbiotic bacteria inhabiting the human gut have evolved under intense pressure to utilize complex carbohydrates, primarily plant cell wall glycans in our diets. These polysaccharides are not digested by human enzymes, but are processed to absorbable short chain fatty acids by gut bacteria. The Bacteroidetes, one of two dominant bacterial phyla in the adult gut, possess broad glycan-degrading abilities. These species use a series of membrane protein complexes, termed Sus-like systems, for catabolism of many complex carbohydrates. However, the role of these systems in degrading the chemically diverse repertoire of plant cell wall glycans remains unknown. Here we show that two closely related human gut Bacteroides, B. thetaiotaomicron and B. ovatus, are capable of utilizing nearly all of the major plant and host glycans, including rhamnogalacturonan II, a highly complex polymer thought to be recalcitrant to microbial degradation. Transcriptional profiling and gene inactivation experiments revealed the identity and specificity of the polysaccharide utilization loci (PULs) that encode individual Sus-like systems that target various plant polysaccharides. Comparative genomic analysis indicated that B. ovatus possesses several unique PULs that enable degradation of hemicellulosic polysaccharides, a phenotype absent from B. thetaiotaomicron. In contrast, the B. thetaiotaomicron genome has been shaped by increased numbers of PULs involved in metabolism of host mucin O-glycans, a phenotype that is undetectable in B. ovatus. Binding studies of the purified sensor domains of PUL-associated hybrid two-component systems in conjunction with transcriptional analyses demonstrate that complex oligosaccharides provide the regulatory cues that induce PUL activation and that each PUL is highly specific for a defined cell wall polymer. These results provide a view of how these species have diverged into different carbohydrate niches by evolving genes that target unique suites of available polysaccharides, a theme that likely applies to disparate bacteria from the gut and other habitats.

Genes in order:

Bovatus_RS14205, 1-1191 (-): N-acyl-D-glucosamine 2-epimerase
Bovatus_RS14210, 1204-2577 (-): transporter, TC 2.A.2.3.6
Bovatus_RS14215, 2607-3779 (-): CAZyme, GH130_1
Bovatus_RS14220, 3821-6028 (-): CAZyme, GH36
Bovatus_RS14225, 6038-7138 (-): CAZyme, GH26
Bovatus_RS14230, 7156-8238 (-): CAZyme, GH26
Bovatus_RS14235, 8258-9400 (-): hypothetical protein
Bovatus_RS14240, 9484-11295 (-): RagB/SusD family nutrient uptake outer membrane protein
Bovatus_RS14245, 11322-14570 (-): transporter, TC 1.B.14.6.1
Bovatus_RS14250, 14936-18832 (+): transcription factor, HTH_AraC,HTH_AraC,HTH_AraC,DBD-SUPERFAMILY + 0036286,DBD-SUPERFAMILY + 0035607,DBD-SUPERFAMILY + 0035607